Functional network of proteins/enzymes, reactive oxygen species, and redox-active compounds found by the current study to be modified in the anp2anp3 mutant (depicted in colored boxes)
Proteomic and Biochemical Analyses Show a Functional Network of Proteins Involved in Antioxidant Defense of the Arabidopsis anp2anp3 Double Mutant. Tomáš Takáč, et al. J Proteome Res. 2014 Dec 5;13(12):5347-5361. PMC4423761, F10

Functional network of proteins/enzymes, reactive oxygen species, and redox-active compounds found by the current study to be modified in the anp2anp3 mutant (depicted in colored boxes). Red arrow shows activation, dashed arrow means metabolic pathway. The small arrows in boxes indicate upregulation or downregulation of individual components. Abbreviations: Asc = ascorbate, APX = ascorbate peroxidase, CPN20 = Chaperonin 20, DHAR 1 = dehydroascorbate reductase, GME = GDP-d-mannose 3′S′-epimerase, FeSOD = Fe-superoxide dismutase, MDHA = monodehydroascorbate, MnSOD = Mn-superoxide dismutase.

Automatic matches of the figure's words to Homo sapiens gene names (unchecked): STS, PYCARD, MDH1, DECR1, SOD2, APEX1
